ethanolaminephosphotransferase
Rhea reaction RHEA:32943

Enzyme classification: EC 2.7.8.1, ethanolaminephosphotransferase
Equation: CDP-ethanolamine + a 1,2-diacyl-sn-glycerol = a 1,2-diacyl-sn-glycero-3-phosphoethanolamine + CMP + H(+)
Participants:
- CDP-ethanolamine [CDP-ethanolamine(1−)]: CHEBI:57876; formula C11H19N4O11P2, charge -1; SMILES Nc1ccn([C@@H]2O[C@H](COP(=O)([O-])OP(=O)([O-])OCC[NH3+])[C@@H](O)[C@H]2O)c(=O)n1
- a 1,2-diacyl-sn-glycerol [1,2-diacyl-sn-glycerol]: CHEBI:17815; formula C5H6O5R2, charge 0; SMILES [1*]C(=O)OC[C@H](CO)OC([2*])=O
- a 1,2-diacyl-sn-glycero-3-phosphoethanolamine [1,2-diacyl-sn-glycero-3-phosphoethanolamine zwitterion]: CHEBI:64612; formula C7H12NO8PR2, charge 0; SMILES [1*]C(=O)OC[C@H](COP(=O)([O-])OCC[NH3+])OC([2*])=O
- CMP [cytidine 5'-monophosphate(2−)]: CHEBI:60377; formula C9H12N3O8P, charge -2; SMILES Nc1ccn([C@@H]2O[C@H](COP(=O)([O-])[O-])[C@@H](O)[C@H]2O)c(=O)n1
- H(+) [hydron]: CHEBI:15378; formula H, charge 1; SMILES [H+]
Reaction SMILES (left to right): NC1=NC(=O)N([C@@H]2O[C@H](COP(=O)([O-])OP(=O)([O-])OCC[NH3+])[C@@H](O)[C@H]2O)C=C1.[1*]C(=O)OC[C@H](CO)OC([2*])=O>>[1*]C(=O)OC[C@H](COP(=O)([O-])OCC[NH3+])OC([2*])=O.NC1=NC(=O)N([C@@H]2O[C@H](COP(=O)([O-])[O-])[C@@H](O)[C@H]2O)C=C1.[H+]
Status: approved, chemically balanced.
Gene Ontology function: GO:0004307 ethanolaminephosphotransferase activity
Cross-references: MetaCyc ETHANOLAMINEPHOSPHOTRANSFERASE-RXN; KEGG R02057
General form of 4 reaction(s):
- CDP-ethanolamine + 1,2-di-(9Z-octadecenoyl)-sn-glycerol = 1,2-di-(9Z-octadecenoyl)-sn-glycero-3-phosphoethanolamine + CMP + H(+) (RHEA:54248)
- 1-hexadecanoyl-2-(9Z-octadecenoyl)-sn-glycerol + CDP-ethanolamine = 1-hexadecanoyl-2-(9Z-octadecenoyl)-sn-glycero-3-phosphoethanolamine + CMP + H(+) (RHEA:54252)
- 1,2-di-(9Z-hexadecenoyl)-sn-glycerol + CDP-ethanolamine = 1,2-di-(9Z-hexadecenoyl)-sn-glycero-3-phosphoethanolamine + CMP + H(+) (RHEA:54340)
- 1-octadecanoyl-2-(5Z,8Z,11Z,14Z-eicosatetraenoyl)-sn-glycerol + CDP-ethanolamine = 1-octadecanoyl-2-(5Z,8Z,11Z,14Z)-eicosatetraenoyl-sn-glycero-3-phosphoethanolamine + CMP + H(+) (RHEA:80247)

Enzymes curated in Swiss-Prot (13 proteins, 10 organisms):
- Arabidopsis thaliana (Mouse-ear cress): AAPT1, Choline/ethanolaminephosphotransferase 1 (O82567; experimental); AAPT2, Choline/ethanolaminephosphotransferase 2 (O82568; experimental)
- Homo sapiens (Human): SELENOI, Ethanolaminephosphotransferase 1 (Q9C0D9; physiological direction left-to-right; experimental; PMID:17132865, PMID:28052917, PMID:29500230); CEPT1, Choline/ethanolaminephosphotransferase 1 (Q9Y6K0; physiological direction left-to-right; experimental; PMID:10191259)
- Saccharomyces cerevisiae (strain ATCC 204508 / S288c) (Baker's yeast): EPT1, Choline/ethanolaminephosphotransferase 1 (P22140; experimental; PMID:15225629, PMID:1847919)
- Bos taurus (Bovine): SELENOI, Ethanolaminephosphotransferase 1 (Q17QM4; physiological direction left-to-right; by similarity)
- Gallus gallus (Chicken): CEPT1, Choline/ethanolaminephosphotransferase 1 (Q5ZKD1; physiological direction left-to-right; by similarity)
- Mus musculus (Mouse): Selenoi, Ethanolaminephosphotransferase 1 (Q80TA1; physiological direction left-to-right; by similarity); Cept1, Choline/ethanolaminephosphotransferase 1 (Q8BGS7; physiological direction left-to-right; by similarity)
- Pongo abelii (Sumatran orangutan) (Pongo pygmaeus abelii): SELENOI, Ethanolaminephosphotransferase 1 (Q5NV96; physiological direction left-to-right; by similarity)
- Rattus norvegicus (Rat): Cept1, Choline/ethanolaminephosphotransferase 1 (Q6AXM5; physiological direction left-to-right; by similarity)
- Xenopus laevis (African clawed frog): cept1, Choline/ethanolaminephosphotransferase 1 (Q7ZYQ3; physiological direction left-to-right; by similarity)
- Xenopus tropicalis (Western clawed frog) (Silurana tropicalis): cept1, Choline/ethanolaminephosphotransferase 1 (Q28H54; physiological direction left-to-right; by similarity)

Literature: PMID:10191259, PMID:1847919, PMID:32576654
